Curated chemical-gene interactions, Comparative Toxicogenomics Database (part 4 of 5)
Organism: Homo sapiens

- Curcumin inhibits the reaction [the compound promotes the reaction [CREBBP protein binds to KLK3 enhancer]] (PMID 22258452)
- the compound promotes the reaction [CREBBP protein binds to KLK3 enhancer] (PMID 22258452)
- the compound inhibits the reaction [TNF protein results in increased secretion of CSF2 protein] (PMID 16317058)
- the compound inhibits the reaction [TNF protein results in increased secretion of CXCL1 protein] (PMID 16317058)
- [Lipopolysaccharides co-treated with the compound] results in increased secretion of CXCL8 protein (PMID 27239218)
- the compound inhibits the reaction [Calcifediol results in increased expression of CYP24A1 mRNA] (PMID 16524720)
- the compound inhibits the reaction [Calcitriol results in increased expression of CYP24A1 mRNA] (PMID 15538745)
- [Retinaldehyde co-treated with the compound] results in increased expression of CYP26A1 mRNA (PMID 17526768)
- the compound inhibits the reaction [[Monocrotaline results in increased activity of NR1I2 protein] which results in increased expression of CYP3A4 mRNA] (PMID 32682830)
- Flutamide inhibits the reaction [the compound inhibits the reaction [[Monocrotaline results in increased activity of NR1I2 protein] which results in increased expression of CYP3A4 mRNA]] (PMID 32682830)
- bicalutamide inhibits the reaction [the compound results in decreased expression of DEPTOR mRNA] (PMID 26558456)
- DHRS11 protein results in increased oxidation of the compound (PMID 30926317)
- ascorbate-2-phosphate inhibits the reaction [the compound results in increased expression of DKK1 mRNA] (PMID 20701628)
- ascorbate-2-phosphate inhibits the reaction [the compound results in increased expression of DKK1 protein] (PMID 20701628)
- 3-(2,4-dichloro-5-methoxyphenyl)-2-sulfanyl-4(3H)-quinazolinone affects the reaction [the compound affects the phosphorylation of DNM1L protein] (PMID 39332622)
- apalutamide inhibits the reaction [the compound results in increased expression of ELK1 mRNA] (PMID 38122923)
- Curcumin inhibits the reaction [the compound promotes the reaction [EP300 protein binds to KLK3 enhancer]] (PMID 22258452)
- the compound promotes the reaction [EP300 protein binds to GAS6 promoter] (PMID 20048160)
- the compound promotes the reaction [EP300 protein binds to KLK3 enhancer] (PMID 22258452)
- the compound promotes the reaction [EP300 protein binds to KLK3 promoter] (PMID 18487222)
- (+)-JQ1 compound inhibits the reaction [the compound results in increased expression of ERG mRNA] (PMID 24759320)
- (+)-JQ1 compound inhibits the reaction [the compound results in increased expression of ERG protein] (PMID 24759320)
- Dichlorodiphenyl Dichloroethylene inhibits the reaction [[the compound co-treated with Estradiol] results in decreased expression of ESR1 protein] (PMID 18275596)
- the compound binds to and results in increased activity of ESR1 protein (PMID 12676605, 29162470)
- [the compound co-treated with Estradiol] results in decreased expression of ESR1 protein (PMID 18275596)
- the compound inhibits the reaction [Estradiol binds to ESR1 protein] (PMID 19022364)
- hydroxyflutamide inhibits the reaction [[the compound co-treated with Estradiol] results in decreased expression of ESR1 protein] (PMID 18275596)
- Fulvestrant inhibits the reaction [the compound results in increased activity of ESR2 protein] (PMID 15171712)
- Fulvestrant inhibits the reaction [the compound results in increased localization of ESR2 protein] (PMID 15171712)
- bicalutamide inhibits the reaction [the compound results in increased expression of ETV1 mRNA] (PMID 28757136)
- bicalutamide inhibits the reaction [the compound results in decreased expression of FABP4 protein] (PMID 18801408)
- Flutamide inhibits the reaction [the compound results in increased expression of FGF2 mRNA] (PMID 20421132)
- Flutamide inhibits the reaction [the compound results in increased expression of FGF2 protein] (PMID 20421132)
- 3-(2,4-dichloro-5-methoxyphenyl)-2-sulfanyl-4(3H)-quinazolinone inhibits the reaction [the compound results in increased expression of FIS1 protein] (PMID 39332622)
- 2-(2-amino-3-methoxyphenyl)-4H-1-benzopyran-4-one inhibits the reaction [the compound results in increased expression of FOS mRNA] (PMID 15466214)
- bicalutamide inhibits the reaction [the compound results in increased expression of FOS mRNA] (PMID 15466214)
- Curcumin inhibits the reaction [the compound promotes the reaction [FOXA1 protein binds to KLK3 enhancer]] (PMID 22258452)
- Curcumin inhibits the reaction [the compound promotes the reaction [FOXA1 protein binds to TMPRSS2 enhancer]] (PMID 22258452)
- the compound promotes the reaction [FOXA1 protein binds to KLK3 enhancer] (PMID 22258452)
- the compound promotes the reaction [FOXA1 protein binds to TMPRSS2 enhancer] (PMID 22258452)
- [FSHB protein co-treated with testosterone enanthate] results in increased abundance of the compound (PMID 8263139)
- Flutamide inhibits the reaction [the compound results in increased expression of GAS6 mRNA] (PMID 20048160)
- Curcumin inhibits the reaction [the compound promotes the reaction [GATA2 protein binds to KLK3 enhancer]] (PMID 22258452)
- Curcumin inhibits the reaction [the compound promotes the reaction [GATA2 protein binds to TMPRSS2 enhancer]] (PMID 22258452)
- the compound promotes the reaction [GATA2 protein binds to KLK3 enhancer] (PMID 22258452)
- the compound promotes the reaction [GATA2 protein binds to TMPRSS2 enhancer] (PMID 22258452)
- bicalutamide inhibits the reaction [the compound inhibits the reaction [Lipopolysaccharides results in increased expression of ICAM1 mRNA]] (PMID 16317058)
- bicalutamide inhibits the reaction [the compound inhibits the reaction [TNF protein results in increased expression of ICAM1 mRNA]] (PMID 16317058)
- the compound inhibits the reaction [Lipopolysaccharides results in increased expression of ICAM1 mRNA] (PMID 16317058)
- the compound inhibits the reaction [Lipopolysaccharides results in increased expression of ICAM1 protein] (PMID 16317058)
- the compound inhibits the reaction [TNF protein results in increased expression of ICAM1 mRNA] (PMID 16317058)
- the compound inhibits the reaction [TNF protein results in increased expression of ICAM1 protein] (PMID 16317058)
- bicalutamide inhibits the reaction [the compound results in increased expression of IGF1 mRNA] (PMID 16368782)
- Flutamide inhibits the reaction [the compound results in increased expression of IGF1 mRNA] (PMID 16368782)
- Masoprocol inhibits the reaction [the compound results in increased expression of IGF1R mRNA] (PMID 18491370)
- Masoprocol inhibits the reaction [the compound results in increased expression of IGF1R protein] (PMID 18491370)
- bicalutamide promotes the reaction [the compound results in increased expression of IGFBP2 mRNA] (PMID 16368782)
- Flutamide inhibits the reaction [the compound results in increased expression of IGFBP2 mRNA] (PMID 16368782)
- 1-hexadecyl-2-acetyl-glycero-3-phosphocholine inhibits the reaction [the compound inhibits the reaction [TGFB1 protein results in increased expression of IL25 protein]] (PMID 35982617)
- the compound inhibits the reaction [TGFB1 protein results in increased expression of IL25 protein] (PMID 35982617)
- 1-hexadecyl-2-acetyl-glycero-3-phosphocholine inhibits the reaction [the compound inhibits the reaction [TGFB1 protein results in increased expression of IL33 protein]] (PMID 35982617)
- the compound inhibits the reaction [TGFB1 protein results in increased expression of IL33 protein] (PMID 35982617)
- bicalutamide inhibits the reaction [the compound inhibits the reaction [BCG Vaccine results in increased expression of IL6 mRNA]] (PMID 14532843)
- bicalutamide inhibits the reaction [the compound inhibits the reaction [Lipopolysaccharides results in increased expression of IL6 mRNA]] (PMID 16317058)
- bicalutamide inhibits the reaction [the compound inhibits the reaction [TNF protein results in increased expression of IL6 mRNA]] (PMID 16317058)
- the compound inhibits the reaction [BCG Vaccine results in increased expression of IL6 mRNA] (PMID 14532843)
- the compound inhibits the reaction [Lipopolysaccharides results in increased expression of IL6 mRNA] (PMID 16317058)
- the compound inhibits the reaction [TNF protein results in increased expression of IL6 mRNA] (PMID 16317058)
- the compound inhibits the reaction [TNF protein results in increased secretion of IL6 protein] (PMID 16317058)
- hydroxyflutamide inhibits the reaction [the compound inhibits the reaction [BCG Vaccine results in increased expression of IL6 mRNA]] (PMID 14532843)
- bicalutamide inhibits the reaction [the compound results in decreased expression of KIAA1217 mRNA] (PMID 17624924)
- bicalutamide inhibits the reaction [the compound results in increased expression of KLK2 mRNA] (PMID 23708653)
- Etoposide inhibits the reaction [the compound results in increased expression of KLK2 mRNA] (PMID 20601956)
- merbarone inhibits the reaction [the compound results in increased expression of KLK2 mRNA] (PMID 20601956)
- palbociclib promotes the reaction [the compound results in increased expression of KLK2 mRNA] (PMID 23708653)
- TOP2B protein promotes the reaction [the compound results in increased expression of KLK2 mRNA] (PMID 20601956)
- 2-(2-amino-3-methoxyphenyl)-4H-1-benzopyran-4-one inhibits the reaction [the compound results in increased expression of KLK3 mRNA] (PMID 17131305)
- 2-(((3,5-dichlorophenyl)carbamoyl)oxy)-2-methyl-3-butenoic acid inhibits the reaction [the compound results in increased expression of KLK3 mRNA] (PMID 35595151)
- 2-(((3,5-dichlorophenyl)carbamoyl)oxy)-2-methyl-3-butenoic acid inhibits the reaction [the compound results in increased secretion of KLK3 protein] (PMID 35595151)
- 2,3-dibromopropyl-2,4,6-tribromophenyl ether analog inhibits the reaction [the compound results in increased expression of KLK3 mRNA] (PMID 25454221)
- 2,3-dibromopropyl-2,4,6-tribromophenyl ether inhibits the reaction [the compound results in increased expression of KLK3 mRNA] (PMID 25454221)
- 2,3-dibromopropyl-2,4,6-tribromophenyl ether inhibits the reaction [the compound results in increased expression of KLK3 protein] (PMID 29556062)
- 3',5'-dichloro-2-hydroxy-2-methylbut-3-enanilide inhibits the reaction [the compound results in increased expression of KLK3 mRNA] (PMID 35595151)
- 3',5'-dichloro-2-hydroxy-2-methylbut-3-enanilide inhibits the reaction [the compound results in increased secretion of KLK3 protein] (PMID 35595151)
- 6-(3,4-dihydro-1H-isoquinolin-2-yl)-N-(6-methylpyridin-2-yl)nicotinamide analog inhibits the reaction [the compound results in increased expression of KLK3 mRNA] (PMID 27720946)
- AG 1879 inhibits the reaction [the compound results in increased expression of KLK3 mRNA] (PMID 34713388)
- AG 1879 inhibits the reaction [the compound results in increased secretion of KLK3 protein] (PMID 34713388)
- allyl 2,4,6-tribromophenyl ether inhibits the reaction [the compound results in increased expression of KLK3 mRNA] (PMID 25454221)
- alpha-naphthoflavone inhibits the reaction [Benzo(a)pyrene inhibits the reaction [the compound results in increased expression of KLK3 mRNA]] (PMID 12799773)
- alpha-naphthoflavone inhibits the reaction [Benzo(a)pyrene inhibits the reaction [the compound results in increased expression of KLK3 protein]] (PMID 12799773)
- alpha-naphthoflavone inhibits the reaction [benzo(k)fluoranthene inhibits the reaction [the compound results in increased expression of KLK3 mRNA]] (PMID 12799773)
- alpha-naphthoflavone inhibits the reaction [benzo(k)fluoranthene inhibits the reaction [the compound results in increased expression of KLK3 protein]] (PMID 12799773)
- alpha-naphthoflavone inhibits the reaction [chrysene inhibits the reaction [the compound results in increased expression of KLK3 mRNA]] (PMID 12799773)
- alpha-naphthoflavone inhibits the reaction [chrysene inhibits the reaction [the compound results in increased expression of KLK3 protein]] (PMID 12799773)
- alpha-terthienyl inhibits the reaction [the compound results in increased expression of KLK3 mRNA] (PMID 35691152)
- angelicae sinensis extract inhibits the reaction [the compound results in increased expression of KLK3 protein] (PMID 11580929)
- Benomyl inhibits the reaction [the compound results in increased secretion of KLK3 protein] (PMID 25324206)
- Benzo(a)pyrene inhibits the reaction [the compound results in increased expression of KLK3 mRNA] (PMID 12799773)
- Benzo(a)pyrene inhibits the reaction [the compound results in increased expression of KLK3 protein] (PMID 12799773)
- benzo(k)fluoranthene inhibits the reaction [the compound results in increased expression of KLK3 mRNA] (PMID 12799773)
- benzo(k)fluoranthene inhibits the reaction [the compound results in increased expression of KLK3 protein] (PMID 12799773)
- bicalutamide inhibits the reaction [the compound results in increased expression of KLK3 mRNA] (PMID 17503469, 17624924, 18487222)
- bicalutamide inhibits the reaction [the compound results in increased expression of KLK3 protein] (PMID 23405127)
- bicalutamide inhibits the reaction [the compound results in increased secretion of KLK3 protein] (PMID 25846647, 35595151)
- Capsaicin inhibits the reaction [the compound results in increased expression of KLK3 mRNA] (PMID 16540674)
- Capsaicin inhibits the reaction [the compound results in increased expression of KLK3 protein] (PMID 16540674)
- chrysene inhibits the reaction [the compound results in increased expression of KLK3 mRNA] (PMID 12799773)
- chrysene inhibits the reaction [the compound results in increased expression of KLK3 protein] (PMID 12799773)
- the compound inhibits the reaction [NCOR1 protein binds to KLK3 promoter] (PMID 16648561)
- the compound inhibits the reaction [NCOR2 protein binds to KLK3 promoter] (PMID 16648561)
- the compound promotes the reaction [Calcitriol results in increased secretion of KLK3 protein] (PMID 9231780)
- the compound promotes the reaction [NCOA1 protein binds to KLK3 promoter] (PMID 16648561)
- the compound promotes the reaction [NCOA2 protein binds to KLK3 promoter] (PMID 16648561)
- the compound promotes the reaction [SMARCA2 protein binds to KLK3 promoter] (PMID 18487222)
- Etoposide inhibits the reaction [the compound results in increased expression of KLK3 mRNA] (PMID 20601956)
- evodiamine inhibits the reaction [the compound results in increased expression of KLK3 mRNA] (PMID 34713388)
- fisetin inhibits the reaction [the compound results in increased expression of KLK3 protein] (PMID 18922931)
- Flutamide inhibits the reaction [the compound results in increased expression of KLK3 mRNA] (PMID 25454221)
- Fulvestrant inhibits the reaction [the compound results in increased expression of KLK3 mRNA] (PMID 17503469)
- Fulvestrant inhibits the reaction [the compound results in increased expression of KLK3 protein] (PMID 17503469)
- hydroxyflutamide inhibits the reaction [the compound results in increased expression of KLK3 mRNA] (PMID 25454221, 35595151)
- hydroxyflutamide inhibits the reaction [the compound results in increased expression of KLK3 protein] (PMID 29556062)
- hydroxyflutamide inhibits the reaction [the compound results in increased secretion of KLK3 protein] (PMID 35595151)
- merbarone inhibits the reaction [the compound results in increased expression of KLK3 mRNA] (PMID 20601956)
- methylselenic acid inhibits the reaction [the compound inhibits the reaction [NCOR1 protein binds to KLK3 promoter]] (PMID 16648561)
- methylselenic acid inhibits the reaction [the compound inhibits the reaction [NCOR2 protein binds to KLK3 promoter]] (PMID 16648561)
- methylselenic acid inhibits the reaction [the compound promotes the reaction [NCOA1 protein binds to KLK3 promoter]] (PMID 16648561)
- methylselenic acid inhibits the reaction [the compound promotes the reaction [NCOA2 protein binds to KLK3 promoter]] (PMID 16648561)
- Niclosamide inhibits the reaction [the compound results in increased expression of KLK3 mRNA] (PMID 28500234)
- Nocodazole inhibits the reaction [the compound results in increased expression of KLK3 mRNA] (PMID 20807808)
- Paclitaxel inhibits the reaction [the compound results in increased expression of KLK3 mRNA] (PMID 20807808)
- palbociclib promotes the reaction [the compound results in increased expression of KLK3 mRNA] (PMID 23708653)
- PHB1 protein promotes the reaction [bicalutamide inhibits the reaction [the compound results in increased expression of KLK3 mRNA]] (PMID 18487222)
- phenothiazine analog affects the reaction [the compound results in increased expression of KLK3 protein] (PMID 17606915)
- Proadifen promotes the reaction [Benzo(a)pyrene inhibits the reaction [the compound results in increased expression of KLK3 protein]] (PMID 12799773)
- Proadifen promotes the reaction [benzo(k)fluoranthene inhibits the reaction [the compound results in increased expression of KLK3 protein]] (PMID 12799773)
- Proadifen promotes the reaction [chrysene inhibits the reaction [the compound results in increased expression of KLK3 protein]] (PMID 12799773)
- prochloraz inhibits the reaction [the compound results in increased secretion of KLK3 protein] (PMID 25324206)
- Promensil inhibits the reaction [the compound results in increased expression of KLK3 protein] (PMID 11580929)
- Tocopherols inhibits the reaction [the compound results in increased expression of KLK3 mRNA] (PMID 12032296)
- Tocopherols inhibits the reaction [the compound results in increased expression of KLK3 protein] (PMID 12032296)
- TOP2B protein promotes the reaction [the compound results in increased expression of KLK3 mRNA] (PMID 20601956)
- vinclozolin inhibits the reaction [the compound results in increased expression of KLK3 mRNA] (PMID 35595151)
- vinclozolin inhibits the reaction [the compound results in increased secretion of KLK3 protein] (PMID 25324206, 35595151)
- vinclozolin metabolite inhibits the reaction [the compound results in increased expression of KLK3 mRNA] (PMID 35595151)
- vinclozolin metabolite inhibits the reaction [the compound results in increased secretion of KLK3 protein] (PMID 35595151)
- 2-(2-amino-3-methoxyphenyl)-4H-1-benzopyran-4-one inhibits the reaction [the compound results in increased phosphorylation of and results in increased activity of MAP2K1 protein] (PMID 15466214)
- bicalutamide inhibits the reaction [the compound results in increased phosphorylation of and results in increased activity of MAP2K1 protein] (PMID 15466214)
- the compound results in increased phosphorylation of and results in increased activity of MAP2K1 protein (PMID 15466214)
- 2-(2-amino-3-methoxyphenyl)-4H-1-benzopyran-4-one inhibits the reaction [the compound results in increased phosphorylation of and results in increased activity of MAP2K2 protein] (PMID 15466214)
- bicalutamide inhibits the reaction [the compound results in increased phosphorylation of and results in increased activity of MAP2K2 protein] (PMID 15466214)
- the compound results in increased phosphorylation of and results in increased activity of MAP2K2 protein (PMID 15466214)
- 1-hexadecyl-2-acetyl-glycero-3-phosphocholine inhibits the reaction [the compound inhibits the reaction [TGFB1 protein results in increased expression of MAPK1 protein]] (PMID 35982617)
- 2-(2-amino-3-methoxyphenyl)-4H-1-benzopyran-4-one inhibits the reaction [the compound results in increased phosphorylation of and results in increased activity of MAPK1 protein] (PMID 15466214)
- bicalutamide inhibits the reaction [the compound results in increased phosphorylation of and results in increased activity of MAPK1 protein] (PMID 15466214)
- the compound inhibits the reaction [TGFB1 protein results in increased expression of MAPK1 protein] (PMID 35982617)
- the compound results in increased phosphorylation of and results in increased activity of MAPK1 protein (PMID 15466214)
- the compound inhibits the reaction [TGFB1 protein results in increased expression of MAPK14 protein] (PMID 35982617)
- 1-hexadecyl-2-acetyl-glycero-3-phosphocholine inhibits the reaction [the compound inhibits the reaction [TGFB1 protein results in increased expression of MAPK3 protein]] (PMID 35982617)
- 2-(2-amino-3-methoxyphenyl)-4H-1-benzopyran-4-one inhibits the reaction [the compound results in increased phosphorylation of and results in increased activity of MAPK3 protein] (PMID 15466214)
- bicalutamide inhibits the reaction [the compound results in increased phosphorylation of and results in increased activity of MAPK3 protein] (PMID 15466214)
- the compound results in increased phosphorylation of and results in increased activity of MAPK3 protein (PMID 15466214)
- 3-(2,4-dichloro-5-methoxyphenyl)-2-sulfanyl-4(3H)-quinazolinone inhibits the reaction [the compound results in increased expression of MFF protein] (PMID 39332622)
- bicalutamide inhibits the reaction [the compound results in increased expression of MIR21 mRNA] (PMID 23052036)
- Cycloheximide inhibits the reaction [the compound results in increased expression of MIR21 mRNA] (PMID 23052036)
- Dactinomycin inhibits the reaction [the compound results in increased expression of MIR21 mRNA] (PMID 23052036)
- the compound inhibits the reaction [Tetradecanoylphorbol Acetate results in increased expression of MMP1 mRNA] (PMID 8798622)
- the compound inhibits the reaction [Tetradecanoylphorbol Acetate results in increased expression of MMP3 mRNA] (PMID 8798622)
- bicalutamide inhibits the reaction [the compound results in decreased expression of MYC mRNA] (PMID 24759320)
- enzalutamide inhibits the reaction [the compound results in decreased expression of MYC mRNA] (PMID 24759320)
- enzalutamide inhibits the reaction [the compound results in decreased expression of MYC protein] (PMID 24759320)
- (+)-JQ1 compound promotes the reaction [the compound results in decreased expression of MYC mRNA] (PMID 24759320)
- (+)-JQ1 compound promotes the reaction [the compound results in decreased expression of MYC protein] (PMID 24759320)
- 2-(2-amino-3-methoxyphenyl)-4H-1-benzopyran-4-one inhibits the reaction [the compound results in increased expression of NKX3-1 mRNA] (PMID 17131305)
- the compound binds to and results in increased activity of NR1I2 protein (PMID 33049310)
- the compound inhibits the reaction [Monocrotaline results in increased activity of NR1I2 protein] (PMID 32682830)
- Flutamide inhibits the reaction [the compound inhibits the reaction [Monocrotaline results in increased activity of NR1I2 protein]] (PMID 32682830)
- the compound inhibits the reaction [Aldosterone results in increased activity of NR3C2 protein] (PMID 17105867)
- alpha-terthienyl inhibits the reaction [the compound results in increased expression of PCA3 mRNA] (PMID 35691152)
- [the compound co-treated with Curcumin co-treated with Quercetin] results in increased expression of PCNA protein (PMID 27132804)
- bicalutamide inhibits the reaction [the compound results in increased expression of PIP mRNA] (PMID 10402478)
- hydroxyflutamide inhibits the reaction [the compound results in increased expression of PIP mRNA] (PMID 10402478)
- PRL protein results in decreased abundance of the compound (PMID 2943108)
- Flutamide inhibits the reaction [the compound results in increased expression of PSA mRNA] (PMID 17384772)
- bicalutamide inhibits the reaction [the compound inhibits the reaction [Lipopolysaccharides results in increased expression of PTGS2 mRNA]] (PMID 16317058)
- the compound inhibits the reaction [Lipopolysaccharides results in increased expression of PTGS2 mRNA] (PMID 16317058)
- the compound inhibits the reaction [TNF protein results in increased expression of PTGS2 mRNA] (PMID 16317058)
- bicalutamide inhibits the reaction [the compound results in increased expression of SCGB2A1 mRNA] (PMID 16020486)
- 6-(3,4-dihydro-1H-isoquinolin-2-yl)-N-(6-methylpyridin-2-yl)nicotinamide analog inhibits the reaction [the compound results in increased expression of SELENOP mRNA] (PMID 27720946)
- bicalutamide inhibits the reaction [the compound inhibits the reaction [Lipopolysaccharides results in increased expression of SERPINE1 mRNA]] (PMID 16317058)
- the compound inhibits the reaction [Lipopolysaccharides results in increased expression of SERPINE1 mRNA] (PMID 16317058)

Compound: Dihydrotestosterone (MeSH D013196)
